Organism: Homo sapiens

## Subunits
Mothers against decapentaplegic homolog 3 (SMAD3, UniProt P84022). Receptor-regulated SMAD (R-SMAD) that is an intracellular signal transducer and transcriptional modulator activated by TGF-beta (transforming growth factor) and activin type 1 receptor kinases. Binds the TRE element in the promoter region of many genes that are regulated by TGF-beta and, on formation of the SMAD3/SMAD4 complex, activates transcription. Also can form a SMAD3/SMAD4/JUN/FOS complex at the AP-1/SMAD site to regulate TGF-beta-mediated transcription. Has an inhibitory effect on wound healing probably by modulating both growth and migration of primary keratinocytes and by altering the TGF-mediated chemotaxis of monocytes. This effect on wound healing appears to be hormone-sensitive. Regulator of chondrogenesis and osteogenesis and inhibits early healing of bone fractures. Positively regulates PDPK1 kinase activity by stimulating its dissociation from the 14-3-3 protein YWHAQ which acts as a negative regulator.
TGF-beta receptor type-1 (TGFBR1, UniProt P36897), EC 2.7.11.30. On ligand binding, forms a receptor complex consisting of two type II and two type I transmembrane serine/threonine kinases. Type II receptors phosphorylate and activate type I receptors which autophosphorylate, then bind and activate SMAD transcriptional regulators. Receptor for TGF-beta
TGF-beta receptor type-2 (TGFBR2, UniProt P37173), EC 2.7.11.30. On ligand binding, forms a receptor complex consisting of two type II and two type I transmembrane serine/threonine kinases. Type II receptors phosphorylate and activate type I receptors which autophosphorylate, then bind and activate SMAD transcriptional regulators. Receptor for TGF-beta

Enzyme or complex: TGF-beta receptor-SMAD3 complex